Reaction: H2O + p-Nitrophenylmaltoheptaoside <-> p-Nitrophenol + Maltoheptaose (SABIO-RK)
MetaNetX Reaction: MNXR131472

Hordeum vulgare: alpha-amylase (EC 3.2.1.1). Source: Barley malt-alpha-amylase. Purification, action pattern, and subsite mapping of isozyme 1 and two members of the isozyme 2 subfamily using p-nitrophenylated maltooligosaccharide substrates (PMID 1390923).
  p-Nitrophenylmaltoheptaoside + H2O => Maltoheptaose + p-Nitrophenol; tissue germ
  H2O + p-Nitrophenylmaltoheptaoside => Maltoheptaose + p-Nitrophenol; tissue germ
  values for wildtype AMY1, pH 5.5, 30.0 °C: kcat/Km(p-Nitrophenylmaltoheptaoside) 1.75e+05 mol^-1 s^-1
  values for wildtype AMY2-1, pH 5.5, 30.0 °C: kcat/Km(p-Nitrophenylmaltoheptaoside) 1.48e+05 mol^-1 s^-1
  values for wildtype AMY2-2, pH 5.5, 30.0 °C: kcat/Km(p-Nitrophenylmaltoheptaoside) 2.25e+05 mol^-1 s^-1